Reaction: demethylsuberosin (MNXM104295) + [Reduced NADPH---hemoprotein reductase] (MNXM728239) + O2 (MNXM735438) = [Oxidized NADPH---hemoprotein reductase] (MNXM729103) + (7S)-marmesin (MNXM735083) + H2O (WATER)
Not balanced or not checked.
Compounds:
- demethylsuberosin (MNXM104295; chebi:69042), C14H14O3, charge 0, SMILES CC(C)=CCC1=C(O)C=C2OC(=O)C=CC2=C1
- [Reduced NADPH---hemoprotein reductase] (MNXM728239; keggC:C03024)
- O2 (MNXM735438; chebi:15379), O2, charge 0, SMILES O=O
- [Oxidized NADPH---hemoprotein reductase] (MNXM729103; keggC:C03161)
- (7S)-marmesin (MNXM735083; chebi:6695), C14H14O4, charge 0, SMILES CC(C)(O)[C@@H]1CC2=CC3=C(C=C2O1)OC(=O)C=C3
- H2O (WATER; mnx:WATER), H2O, charge 0, SMILES [H]O[H]

The same reaction in each source database:
- KEGG: Demethylsuberosin + [Reduced NADPH---hemoprotein reductase] + Oxygen <=> Marmesin + [Oxidized NADPH---hemoprotein reductase] + H2O

Names: demethylsuberosin,[reduced NADPH---hemoprotein reductase]:oxygen oxidoreductase; marmesin synthase
EC numbers: 1.14.14.66 (marmesin synthase)
Source identifiers: KEGG R08997
MetaNetX MNXR163379
